A KEGG ortholog group

Pathways
ABC transporters (map02010)
Peroxisome (map04146)
Vitamin digestion and absorption (map04977)
Cobalamin transport and metabolism (map04980)

Diseases
Methylmalonic aciduria and homocystinuria (H02221)

Functional classification
KEGG Orthology (KO) > Brite Hierarchies > Protein families: genetic information processing > Membrane trafficking
KEGG Orthology (KO) > Brite Hierarchies > Protein families: signaling and cellular processes > Transporters
Enzymes > 7. Translocases > 7.6  Catalysing the translocation of other compounds > 7.6.2  Linked to the hydrolysis of a nucleoside triphosphate > 7.6.2.8  ABC-type vitamin B12 transporter
Membrane trafficking > Endosome - Lysosome transport > Others > Lysosomal membrane proteins
Transporters > ABC transporters, eukaryotic type > ABCD (ALD) subfamily > ABCD4 subgroup

Name of this ortholog: ATP-binding cassette, subfamily D (ALD), member 4
KEGG ortholog K05678
Symbol: ABCD4, PXMP1L
EC: 7.6.2.8

Genes in model organisms
Homo sapiens (human): ABCD4
Mus musculus (house mouse): Abcd4
Caenorhabditis elegans (nematode): pmp-3, pmp-5
Rattus norvegicus (rat): Abcd4
Danio rerio (zebrafish): abcd4

Cross-references
GO: 0015420
TC: 3.A.1.203

References
Coelho D et al. Mutations in ABCD4 cause a new inborn error of vitamin B12 metabolism. Nat Genet 44:1152-5 (2012) doi:10.1038/ng.2386
